Tmem86b: innate immunity interactions
Curated in InnateDB. Organism: Mus musculus.

Tmem86b interacts with Tal1 (physical association; Tmem86b dna). chromatin immunoprecipitation assay, hematopoietic progenitor cell, hematopoietic cell line, PMID 19346495